Data on one enzyme class from the literature (BRENDA) (part 1 of 12)

Enzyme: EC 1.8.4.11: peptide-methionine (S)-S-oxide reductase.
Synonyms: ecdysone-induced protein 28/29 kDa, FMsr, methionine S-oxide reductase (S-form oxidizing), methionine sulfoxide reductase, methionine sulfoxide reductase A, methionine sulfoxide reductases A, methionine sulfoxide-S-reductase, methionine sulphoxide reductase, methionine sulphoxide reductase A, methionine-S-sulfoxide reductase, MetSO-L12 reductase, More, MSR, MSR10, MSR180, MsrA, MSRA-1, MsrA/B, MsrA/MsrB, MSRA2, MSRA4, MsrABTk, MsrBA, Peptide Met(O) reductase, peptide methionine S-sulfoxide reductase, peptide methionine sulfoxide reductase, peptide methionine sulfoxide reductase A, peptide methionine sulfoxide reductase type A, peptide methionine sulphoxide reductase, peptide-methionine (S)-S-oxide reductase, peptide-methionine sulfoxide reductase, PilA, PilB, PilB protein, PMSR, PMSRA, protein-methionine-S-oxide-reductase, sulindac reductase
BRENDA pathways: methionine metabolism
Protein:
- Escherichia coli, Escherichia coli Z19, Saccharomyces cerevisiae, Bos taurus, Mycoplasma genitalium, Streptococcus pneumoniae, Dickeya chrysanthemi, Drosophila melanogaster, Homo sapiens, Mus musculus, Arabidopsis thaliana, Staphylococcus aureus, Sus scrofa, Aggregatibacter actinomycetemcomitans, Bacillus subtilis, Helicobacter pylori, Mycobacterium tuberculosis, Mycolicibacterium smegmatis, Neisseria gonorrhoeae, Neisseria meningitidis, no activity in Aquifex aeolicus, no activity in Thermotoga maritima, Deinococcus radiodurans, Solanum lycopersicum, Rattus norvegicus, Brucella anthropi, Populus trichocarpa, Shewanella oneidensis, Clostridium tetani, Clostridium tetani E88, Ferroplasma acidarmanus, Halobacterium salinarum, Halobacterium salinarum NRC 1, Methanococcus maripaludis, Methanosarcina acetivorans, Methanosarcina barkeri, Methanosarcina barkeri Fusaro / DSM 804, Methanosarcina mazei, no activity in Aeropyrum pernix K1, no activity in Archaeoglobus fulgidus DSM 4304, no activity in Methanopyrus kandleri, no activity in Methanopyrus kandleri AV19, no activity in Pyrobaculum aerophilum, no activity in Pyrobaculum aerophilum IM2, no activity in Pyrococcus abyssi, no activity in Pyrococcus abyssi GE5, no activity in Pyrococcus horikoshii, no activity in Pyrococcus horikoshii OT3, no activity in Sulfolobus tokodaii, no activity in Sulfolobus tokodaii 7, no activity in Thermoplasma volcanium, no activity in Thermoplasma volcanium GSS1, Saccharolobus solfataricus, Saccharolobus solfataricus P2, Thermococcus kodakarensis, Campylobacter jejuni, Campylobacter jejuni NCTC 11168, Caenorhabditis elegans, Caenorhabditis elegans N2, Aspergillus nidulans, Saccharomyces cerevisiae BY4741, Trypanosoma cruzi, Trypanosoma cruzi CL Brener, Gracilaria gracilis, Salmonella enterica subsp. enterica serovar Typhimurium, Mycoplasma pneumoniae, Absidia repens, Absidia repens NRRL 1336, Coniochaeta sp. 2T2.1 v1.0, Coprinellus micaceus, Coprinellus micaceus FP101781 v2.0, Crucibulum laeve, Crucibulum laeve CBS 166.37 v1.0, Dendrothele bispora, Dendrothele bispora CBS 962.96 v1.0, Gonapodya prolifera, Hortaea werneckii, Hortaea werneckii EXF-2000 M0 v1.0, Pichia kudriavzevii, Pichia kudriavzevii CBS573, Ramaria rubella, Ramaria rubella UT-36052-T v1.0, Rhizopus microsporus, Rhizopus microsporus ATCC 11559, Rhizopus microsporus var. chinensis, Rhizopus microsporus var. chinensis CCTCC M201021, Smittium culicis, Smittium culicis GSMNP, Smittium mucronatum, Smittium mucronatum ALG-7-W6, Tulasnella calospora, Tulasnella calospora AL13/4D v1.0, Yarrowia lipolytica, Yarrowia lipolytica CLIB 122, Yarrowia lipolytica CLIB 89 (W29), Yarrowia lipolytica FKP355 v1.0, Yarrowia lipolytica PO1f v1.0, Yarrowia lipolytica YB419 v1.0, Yarrowia lipolytica YB420 v1.0, Yarrowia lipolytica YB566 v1.0, Yarrowia lipolytica YB567 v1.0, Yarrowia lipolytica YlCW001 v1.0, Haloferax volcanii, Pseudomonas alcaliphila [Brot 1981, Moskovitz 2000, Lowther 2000, Dhandayuthapani 2001, Weissbach 2002, Weissbach 2005, Moskovitz 2005a, Ezraty 2005, Boschi-Muller 2005, Kauffmann 2005, Petropoulos 2005, Picot 2004, Tamburro 2004, Taylor 2003, Antoine 2003, Vougier 2004, Stadtman 2002, Gustavsson 2002, Kantorow 2004, Tete-Favier 2000, Schallreuter 2006, Kim 2005, Moskovitz 2005b, Kuschel 1999, Beraud 2002]
- further papers [Yermolaieva 2004, Boschi-Muller 2008, Roesijadi 2007, Kim 2007, Chen 2007, Quinternet 2008, Zhang 2008, Lei 2007, You 2008, Picot 2007, Fukushima 2007, Gand 2007, Schallreuter 2008, Atack 2008, Minniti 2009, Salmon 2009, Soriani 2009, Kwak 2010, Arias 2010, Kim 2013, Kwak 2012, Couturier 2012, Lim 2013, Lim 2012, Jia 2011]
- further papers [Lim 2011, Guan 2017, Moskovitz 2016, Zhu 2016, Dun 2013, Trivedi 2015, Benoit 2013, Sarkhel 2017, Liu 2017, Das 2020, Hage 2021, Fu 2017, Yang 2019]
- 1 copy gene msrA; Escherichia coli [Ezraty 2005]
- 2 isozymes of MsrA; Rattus norvegicus, Vibrio cholerae serotype O1 [Vougier 2003, Ezraty 2005]
- 2 structurally unrelated enzyme forms with different stereospecificity, MsrA and MsrB, which occur in different variants; Xanthomonas campestris [Boschi-Muller 2005]
- 2 structurally unrelated enzymes with different stereospecificity, MsrA and MsrB, EC 1.8.4.B1, which occur in different variants, but are located on one protein; Neisseria meningitidis [Boschi-Muller 2005]
- 3 copies of gene msrA; Sinorhizobium meliloti [Ezraty 2005]
- 3 copies of gene msrA, encoding MsrA1, MsrA2,and MsrA3; Staphylococcus aureus [Ezraty 2005]
- ATCC 43049; Haloarcula marismortui [Zhang 2008]
- C57BL76J mice, gene msrA; Mus musculus [Moskovitz 2001]
- DSM 1728; no activity in Thermoplasma acidophilum [Zhang 2008]
- DSM 2160; Natronomonas pharaonis [Zhang 2008]
- DSM 2661; no activity in Methanocaldococcus jannaschii [Zhang 2008]
- DSM 6242; Methanococcoides burtonii [Zhang 2008]
- DSM 639; Sulfolobus acidocaldarius [Zhang 2008]
- Kin4-M; no activity in Nanoarchaeum equitans, no activity in Nanoarchaeum equitans Kin4-M [Zhang 2008]
- MsrA, which appears in 2 enzyme forms; Staphylococcus aureus [Moskovitz 2002]
- NCC2705; no activity in Bifidobacterium longum, no activity in Bifidobacterium longum NCC2705 [Zhang 2008]
- PilB enzyme has 2 catalytic domains showing MsrA, methionine S-oxide reductase (S-form oxidizing), and MsrB, methionine S-oxide reductase (R-form oxidizing), activity, respectively; Neisseria meningitidis [Olry 2002]
- also known as Alkaliphilus oremlandii; Clostridium sp., Clostridium sp. OhILAs [Kim 2009]
- calf; Bos taurus [Etienne 2003]
- cultivar Hacana SRI; Nicotiana tabacum [Liu 2013]
- derivatives, bifunctional enzyme MsrA/B, gene pilB; Neisseria gonorrhoeae, Neisseria gonorrhoeae MS11A [Wizemann 1996]
- enzyme MsrA; Saccharomyces cerevisiae, Saccharomyces cerevisiae BY4741 [Koc 2004]
- enzyme forms MsrA and Mem-R,S-Msr; Escherichia coli [Weissbach 2005]
- enzyme forms MsrA and MsrB are fused together forming a single enzyme termed Msr; Helicobacter pylori [Alamuri 2004]
- enzyme forms MsrA, and other enzyme forms, overview; Escherichia coli [Etienne 2003]
- female caucasian individuals; Homo sapiens [Ogawa 2006]
- gene bmsrA; Bos taurus [Ruan 2002]
- gene msr encodes an enzyme showing both MsrA and MsrB, methionine S-oxide reductase (R-form oxidizing), activity; Neisseria meningitidis [Weissbach 2005]
- gene msr encodes an enzyme showing both MsrA, methionine S-oxide reductase (S-form oxidizing), and MsrB, methionine S-oxide reductase (R-form oxidizing), activity; Haemophilus influenzae, Helicobacter pylori, Neisseria gonorrhoeae, Streptococcus gordonii, Streptococcus pneumoniae [Weissbach 2005]
- gene msrA; Streptococcus pneumoniae, Streptococcus pneumoniae R6x, Saccharomyces cerevisiae, Saccharomyces cerevisiae BY4743 [Wizemann 1996, Hanbauer 2006, Moskovitz 1998]
- gene msrA, enzyme is organized in a fusion protein together with MsrB, EC 1.8.4.B1; Escherichia coli [Grimaud 2001]
- gene msrA, isozymes MsrA1-3; Macaca mulatta [Lee 2006]
- gene msrA, strain MC1061; Escherichia coli [St.John 2001]
- gene msrA, strains CB3.3, 1254, and H37Rv; Mycobacterium tuberculosis [St.John 2001]
- gene msrA, wild-type strain 3937 or RH7006 or pin14; Dickeya chrysanthemi [El Hassouni 1999]
- strain DSM 3638; no activity in Pyrococcus furiosus [Zhang 2008]
- strain DSM 9790; Picrophilus torridus [Zhang 2008]
- strain delta H; Methanothermobacter thermautotrophicus [Zhang 2008]
- strains MC1061 and SK8779; Escherichia coli [Wizemann 1996]
- strains RN450 and BB270, and derivatives, 3 genes msrA1, msrA2, and msrA3 encoding MsrA enzyme forms; Staphylococcus aureus [Singh 2003]
- variant VD300, bifunctional enzyme MsrA/B, gene pilA; Neisseria gonorrhoeae, Neisseria gonorrhoeae MS11 [Skaar 2002]
- wild-type strain MC1061, isozyme MsrA, a membrane-associated isozyme, and a soluble isozyme MsrA1; Escherichia coli [Spector 2003]
- winter rye, cv. Halo; Secale cereale [In 2005]
- A0A0B6CP33; Francisella tularensis subsp. holarctica [Saha 2017]
- A0A6B9VRC3; Pseudomonas monteilii, Pseudomonas monteilii CCTCC M2013683 [Peng 2018, Yang 2017]
- A6NCQ5; Homo sapiens [Cabreiro 2009]
- G3JX11, E4 (P54153) (G3JX11: cultivar Micro-Tom; E4 (P54153): cultivar Micro-Tom); Solanum lycopersicum [Dai 2012]
- LMJF_07_1140 (Q4QIH2); Leishmania major [Sansom 2013]
- MSR4 (P54150) (ecotype Columbia); Arabidopsis thaliana [Romero 2004]
- MSR4 (P54150), MSRA5 (Q9SL43) (MSR4 (P54150): isozyme PMSRA1; MSR4 (P54150): isozyme PMSRA2; MSR4 (P54150): isozyme PMSRA3; MSR4 (P54150): isozyme PMSRA4; MSRA5 (Q9SL43): isozyme PMSRA5); Arabidopsis thaliana [Romero 2006]
- msrA (A8MI53); Alkaliphilus oremlandii, Alkaliphilus oremlandii OhILAs [Lee 2014, Kim 2015, Lee 2015]
- MsrA (P08761) (gene Eip71CD or Eip28/29; alternative splicing variants, overview); Drosophila melanogaster [Kim 2006]
- msrA (P0A744); Escherichia coli [Kauffmann 2005, Beraud 2002, Kriznik 2014, Enache 2013]
- MSRA (P54149); Bos taurus [Kauffmann 2005]
- MSRA (P54149) (recombinant); Bos taurus [Liu 2008]
- msrA (P9WJM5); Mycobacterium tuberculosis, Mycobacterium tuberculosis H37Rv [Kauffmann 2005, Dokainish 2013]
- msrA (Q73PT7) (bifunctional methionine sulfoxide reductase AB, cf. EC 1.8.1.12); Treponema denticola, Treponema denticola ATCC 35405 [Han 2016]
- msrA (Q8NLL5); Corynebacterium glutamicum, Corynebacterium glutamicum DSM 20300 [Si 2015]
- msrA (Q8VS50) (pv. phaseoli, gene msrA); Xanthomonas campestris [Vattanaviboon 2005]

References:
[Grimaud 2001] Grimaud, R.; Ezraty, B.; Mitchell, J.K.; Lafitte, D.; Briand, C.; Derrick, P.J.; Barras, F. Repair of oxidized proteins: identification of a new methionine sulfoxide reductase (2001), J. Biol. Chem., 276, 48915-48920.
[Moskovitz 2001] Moskovitz, J.; Bar-Noy, S.; Williams, W.M.; Requena, J.; Berlett, B.S.; Stadtman, E.R. Methionine sulfoxide reductase (MsrA) is a regulator of antioxidant defense and lifespan in mammals (2001), Proc. Natl. Acad. Sci. USA, 98, 12920-12925.
[Brot 1981] Brot, N.; Weissbach, L.; Werth, J.; Weissbach, H. Enzymatic reduction of protein-bound methionine sulfoxide (1981), Proc. Natl. Acad. Sci. USA, 78, 2155-2158.
[Wizemann 1996] Wizemann, T.M.; Moskovitz, J.; Pearce, B.J.; Cundell, D.; Arvidson, C.G.; So, M.; Weissbach, H.; Brot, N.; Masure, H.R. Peptide methionine-sulfoxide reductase contributes to the maintenance of adhesions in three major pathogens (1996), Proc. Natl. Acad. Sci. USA, 93, 7985-7990.
[Moskovitz 2000] Moskovitz, J.; Poston, J.M.; Berlett, B.S.; Nosworthy, N.J.; Szczepanowski, R.; Stadtman, E.R. Identification and characterization of a putative active site for peptide methionine sulfoxide reductase (MsrA) and its substrate stereospecificity (2000), J. Biol. Chem., 275, 14167-14172.
[Lowther 2000] Lowther, W.T.; Brot, N.; Weissbach, H.; Honek, J.F.; Matthews, B.W. Thiol-disulfide exchange is involved in the catalytic mechanism of peptide methionine sulfoxide reductase (2000), Proc. Natl. Acad. Sci. USA, 97, 6463-6468.
[St.John 2001] St.John, G.; Brot, N.; Ruan, J.; Erdjument-Bromage, H.; Tempst, P.; Weissbach, H.; Nathan, C. Peptide methionine sulfoxide reductase from Escherichia coli and Mycobacterium tuberculosis protects bacteria against oxidative damage from reactive nitrogen intermediates (2001), Proc. Natl. Acad. Sci. USA, 98, 9901-9906.
[Dhandayuthapani 2001] Dhandayuthapani, S.; Blaylock, M.W.; Bebear, C.M.; Rasmussen, W.G.; Baseman, J.B. Peptide methionine sulfoxide reductase (MsrA) is a virulence determinant in Mycoplasma genitalium (2001), J. Bacteriol., 183, 5645-5650.
[Ruan 2002] Ruan, H.; Tang, X.D.; Chen, M.L.; Joiner, M.A.; Sun, G.; Brot, N.; Weissbach, H.; Heinemann, S.H.; Iverson, L.; Wu, C.F.; Hoshi, T. High-quality life extension by the enzyme peptide methionine sulfoxide reductase (2002), Proc. Natl. Acad. Sci. USA, 99, 2748-2753.
[Olry 2002] Olry, A.; Boschi-Muller, S.; Marraud, M.; Sanglier-Cianferani, S.; Van Dorsselear, A.; Branlant, G. Characterization of the methionine sulfoxide reductase activities of PILB, a probable virulence factor from Neisseria meningitidis (2002), J. Biol. Chem., 277, 12016-12022.
[Weissbach 2002] Weissbach, H.; Etienne, F.; Hoshi, T.; Heinemann, S.H.; Lowther, W.T.; Matthews, B.; St John, G.; Nathan, C.; Brot, N. Peptide methionine sulfoxide reductase: structure, mechanism of action, and biological function (2002), Arch. Biochem. Biophys., 397, 172-178.
[Moskovitz 2002] Moskovitz, J.; Singh, V.K.; Requena, J.; Wilkinson, B.J.; Jayaswal, R.K.; Stadtman, E.R. Purification and characterization of methionine sulfoxide reductases from mouse and Staphylococcus aureus and their substrate stereospecificity (2002), Biochem. Biophys. Res. Commun., 290, 62-65.
[Spector 2003] Spector, D.; Etienne, F.; Brot, N.; Weissbach, H. New membrane-associated and soluble peptide methionine sulfoxide reductases in Escherichia coli (2003), Biochem. Biophys. Res. Commun., 302, 284-289.
[Etienne 2003] Etienne, F.; Resnick, L.; Sagher, D.; Brot, N.; Weissbach, H. Reduction of Sulindac to its active metabolite, sulindac sulfide: assay and role of the methionine sulfoxide reductase system (2003), Biochem. Biophys. Res. Commun., 312, 1005-1010.
[Vougier 2003] Vougier, S.; Mary, J.; Friguet, B. Subcellular localization of methionine sulphoxide reductase A (MsrA): evidence for mitochondrial and cytosolic isoforms in rat liver cells (2003), Biochem. J., 373, 531-537.
[Weissbach 2005] Weissbach, H.; Resnick, L.; Brot, N. Methionine sulfoxide reductases: history and cellular role in protecting against oxidative damage (2005), Biochim. Biophys. Acta, 1703, 203-212.
[Moskovitz 2005a] Moskovitz, J. Methionine sulfoxide reductases: ubiquitous enzymes involved in antioxidant defense, protein regulation, and prevention of aging-associated diseases (2005), Biochim. Biophys. Acta, 1703, 213-219.
[Ezraty 2005] Ezraty, B.; Aussel, L.; Barras, F. Methionine sulfoxide reductases in prokaryotes (2005), Biochim. Biophys. Acta, 1703, 221-229.
[Boschi-Muller 2005] Boschi-Muller, S.; Olry, A.; Antoine, M.; Branlant, G. The enzymology and biochemistry of methionine sulfoxide reductases (2005), Biochim. Biophys. Acta, 1703, 231-238.
[Kauffmann 2005] Kauffmann, B.; Aubry, A.; Favier, F. The three-dimensional structures of peptide methionine sulfoxide reductases: current knowledge and open questions (2005), Biochim. Biophys. Acta, 1703, 249-260.
[Petropoulos 2005] Petropoulos, I.; Friguet, B. Protein maintenance in aging and replicative senescence: a role for the peptide methionine sulfoxide reductases (2005), Biochim. Biophys. Acta, 1703, 261-266.
[Picot 2004] Picot, C.R.; Perichon, M.; Cintrat, J.C.; Friguet, B.; Petropoulos, I. The peptide methionine sulfoxide reductases, MsrA and MsrB (hCBS-1), are downregulated during replicative senescence of human WI-38 fibroblasts (2004), FEBS Lett., 558, 74-78.
[Tamburro 2004] Tamburro, A.; Robuffo, I.; Heipieper, H.J.; Allocati, N.; Rotilio, D.; Di Ilio, C.; Favaloro, B. Expression of glutathione S-transferase and peptide methionine sulphoxide reductase in Ochrobactrum anthropi is correlated to the production of reactive oxygen species caused by aromatic substrates (2004), FEMS Microbiol. Lett., 241, 151-156.
[Taylor 2003] Taylor, A.B.; Benglis, D.M., Jr.; Dhandayuthapani, S.; Hart, P.J. Structure of Mycobacterium tuberculosis methionine sulfoxide reductase A in complex with protein-bound methionine (2003), J. Bacteriol., 185, 4119-4126.
[Antoine 2003] Antoine, M.; Boschi-Muller, S.; Branlant, G. Kinetic characterization of the chemical steps involved in the catalytic mechanism of methionine sulfoxide reductase A from Neisseria meningitidis (2003), J. Biol. Chem., 278, 45352-45357.
[Vougier 2004] Vougier, S.; Mary, J.; Dautin, N.; Vinh, J.; Friguet, B.; Ladant, D. Essential role of methionine residues in calmodulin binding to Bordetelle pertussis adenylate cyclase, as probed by selective oxidation and repair by the peptide methionine sulfoxide reductases (2004), J. Biol. Chem., 279, 30210-30218.
[Singh 2003] Singh, V.K.; Moskovitz, J. Multiple methionine sulfoxide reductase genes in Staphylococcus aureus: expression of activity and roles in tolerance of oxidative stress (2003), Microbiology, 149, 2739-2747.
[Stadtman 2002] Stadtman, E.R.; Moskovitz, J.; Berlett, B.S.; Levine, R.L. Cyclic axidation and reduction of protein methionine residues is an important antioxidant mechanism (2002), Mol. Cell. Biochem., 2347235, 3-9.
[Alamuri 2004] Alamuri, P.; Maier, R.J. Methionine sulphoxide reductase is an important antioxidant enzyme in the gastric pathogen Helicobacter pylori (2004), Mol. Microbiol., 53, 1397-1406.
[Gustavsson 2002] Gustavsson, N.; Kokke, B.P.; Harndahl, U.; Silow, M.; Bechtold, U.; Poghosyan, Z.; Murphy, D.; Boelens, W.C.; Sundby, C. A peptide methionine sulfoxide reductase highly expressed in photosynthetic tissue in Arabidopsis thaliana can protect the chaperone-like activity of a chloroplast-localized small heat shock protein (2002), Plant J., 29, 545-553.
[Romero 2004] Romero, H.M.; Berlett, B.S.; Jensen, P.J.; Pell, E.J.; Tien, M. Investigations into the role of the plastidial peptide methionine sulfoxide reductase in response to oxidative stress in Arabidopsis (2004), Plant Physiol., 136, 3784-3794.
[In 2005] In, O.; Berberich, T.; Romdhane, S.; Feierabend, J. Changes in gene expression during dehardening of cold-hardened winter rye (Secale cereale L.) leaves and potential role of a peptide methionine sulfoxide reductase in cold-acclimation (2005), Planta, 220, 941-950.
[Koc 2004] Koc, A.; Gasch, A.P.; Rutherford, J.C.; Kim, H.Y.; Gladyshev, V.N. Methionine sulfoxide reductase regulation of yeast lifespan reveals reactive oxygen species-dependent and -independent components of aging (2004), Proc. Natl. Acad. Sci. USA, 101, 7999-8004.
[Kantorow 2004] Kantorow, M.; Hawse, J.R.; Cowell, T.L.; Benhamed, S.; Pizarro, G.O.; Reddy, V.N.; Hejtmancik, J.F. Methionine sulfoxide reductase A is important for lens cell viability and resistance to oxidative stress (2004), Proc. Natl. Acad. Sci. USA, 101, 9654-9659.
[Tete-Favier 2000] Tete-Favier, F.; Cobessi, D.; Leonard, G.A.; Azza, S.; Talfournier, F.; Boschi-Muller, S.; Branlant, G.; Aubry, A. Crystallization and preliminary X-ray diffraction studies of the peptide methionine sulfoxide reductase from Escherichia coli (2000), Acta Crystallogr. Sect. D, 56, 1194-1197.
[Schallreuter 2006] Schallreuter, K.U.; Rubsam, K.; Chavan, B.; Zothner, C.; Gillbro, J.M.; Spencer, J.D.; Wood, J.M. Functioning methionine sulfoxide reductases A and B are present in human epidermal melanocytes in the cytosol and in the nucleus (2006), Biochem. Biophys. Res. Commun., 342, 145-152.
[Kim 2005] Kim, H.Y.; Gladyshev, V.N. Role of structural and functional elements of mouse methionine-S-sulfoxide reductase in its subcellular distribution (2005), Biochemistry, 44, 8059-8067.
[Kim 2006] Kim, H.Y.; Gladyshev, V.N. Alternative first exon splicing regulates subcellular distribution of methionine sulfoxide reductases (2006), BMC Mol. Biol., 7, 11.
[Moskovitz 2005b] Moskovitz, J. Roles of methionine suldfoxide reductases in antioxidant defense, protein regulation and survival (2005), Curr. Pharm. Des., 11, 1451-1457.
[Lee 2006] Lee, J.W.; Gordiyenko, N.V.; Marchetti, M.; Tserentsoodol, N.; Sagher, D.; Alam, S.; Weissbach, H.; Kantorow, M.; Rodriguez, I.R. Gene structure, localization and role in oxidative stress of methionine sulfoxide reductase A (MSRA) in the monkey retina (2006), Exp. Eye Res., 82, 816-827.
[Kuschel 1999] Kuschel, L.; Hansel, A.; Schonherr, R.; Weissbach, H.; Brot, N.; Hoshi, T.; Heinemann, S.H. Molecular cloning and functional expression of a human peptide methionine sulfoxide reductase (hMsrA) (1999), FEBS Lett., 456, 17-21.
[Hanbauer 2006] Hanbauer, I.; Moskovitz, J. The yeast cytosolic thioredoxins are involved in the regulation of methionine sulfoxide reductase A (2006), Free Radic. Biol. Med., 40, 1391-1396.
[Beraud 2002] Beraud, S.; Bersch, B.; Brutscher, B.; Gans, P.; Barras, F.; Blackledge, M. Direct structure determination using residual dipolar couplings: reaction-site conformation of methionine sulfoxide reductase in solution (2002), J. Am. Chem. Soc., 124, 13709-13715.
[Vattanaviboon 2005] Vattanaviboon, P.; Seeanukun, C.; Whangsuk, W.; Utamapongchai, S.; Mongkolsuk, S. Important role for methionine sulfoxide reductase in the oxidative stress response of Xanthomonas campestris pv. phaseoli (2005), J. Bacteriol., 187, 5831-5836.
[Ogawa 2006] Ogawa, F.; Sander, C.S.; Hansel, A.; Oehrl, W.; Kasperczyk, H.; Elsner, P.; Shimizu, K.; Heinemann, S.H.; Thiele, J.J. The repair enzyme peptide methionine-S-sulfoxide reductase is expressed in human epidermis and upregulated by UVA radiation (2006), J. Invest. Dermatol., 126, 1128-1134.
[Romero 2006] Romero, H.M.; Pell, E.J.; Tien, M. Expression profile analysis and biochemical properties of the peptide methionine sulfoxide reductase A (PMSRA) gene family in Arabidopsis (2006), Plant Sci., 170, 705-714.
[Yermolaieva 2004] Yermolaieva, O.; Xu, R.; Schinstock, C.; Brot, N.; Weissbach, H.; Heinemann, S.H.; Hoshi, T. Methionine sulfoxide reductase A protects neuronal cells against brief hypoxia/reoxygenation (2004), Proc. Natl. Acad. Sci. USA, 101, 1159-1164.
[Moskovitz 1998] Moskovitz, J.; Flescher, E.; Berlett, B.S.; Azare, J.; Poston, J.M.; Stadtman, E.R. Overexpression of peptide-methionine sulfoxide reductase in Saccharomyces cerevisiae and human T cells provides them with high resistance to oxidative stress (1998), Proc. Natl. Acad. Sci. USA, 95, 14071-14075.
[El Hassouni 1999] El Hassouni, M.; Chambost, J.P.; Expert, D.; Van Gijsegem, F.; Barras, F. The minimal gene set member msrA, encoding peptide methionine sulfoxide reductase, is a virulence determinant of the plant pathogen Erwinia chrysanthemi (1999), Proc. Natl. Acad. Sci. USA, 96, 887-892.
[Skaar 2002] Skaar, E.P.; Tobiason, D.M.; Quick, J.; Judd, R.C.; Weissbach, H.; Etienne, F.; Brot, N.; Seifert, H.S. The outer membrane localization of the Neisseria gonorrhoeae MsrA/B is involved in survival against reactive oxygen species (2002), Proc. Natl. Acad. Sci. USA, 99, 10108-10113.
[Cabreiro 2009] Cabreiro, F.; Picot, C.R.; Perichon, M.; Friguet, B.; Petropoulos, I. Overexpression of methionine sulfoxide reductases A and B2 protects MOLT-4 cells against zinc-induced oxidative stress (2009), Antioxid. Redox Signal., 11, 215-225.
[Boschi-Muller 2008] Boschi-Muller, S.; Gand, A.; Branlant, G. The methionine sulfoxide reductases: Catalysis and substrate specificities (2008), Arch. Biochem. Biophys., 474, 266-273.
[Roesijadi 2007] Roesijadi, G.; Rezvankhah, S.; Binninger, D.M.; Weissbach, H. Ecdysone induction of MsrA protects against oxidative stress in Drosophila (2007), Biochem. Biophys. Res. Commun., 354, 511-516.
[Kim 2007] Kim, H.Y.; Gladyshev, V.N. Methionine sulfoxide reductases: selenoprotein forms and roles in antioxidant protein repair in mammals (2007), Biochem. J., 407, 321-329.
[Chen 2007] Chen, B.; Markillie, L.M.; Xiong, Y.; Mayer, M.U.; Squier, T.C. Increased catalytic efficiency following gene fusion of bifunctional methionine sulfoxide reductase enzymes from Shewanella oneidensis (2007), Biochemistry, 46, 14153-14161.
[Quinternet 2008] Quinternet, M.; Tsan, P.; Neiers, F.; Beaufils, C.; Boschi-Muller, S.; Averlant-Petit, M.C.; Branlant, G.; Cung, M.T. Solution structure and dynamics of the reduced and oxidized forms of the N-terminal domain of PilB from Neisseria meningitidis (2008), Biochemistry, 47, 8577-8589.
[Zhang 2008] Zhang, X.H.; Weissbach, H. Origin and evolution of the protein-repairing enzymes methionine sulphoxide reductases (2008), Biol. Rev. Camb. Philos. Soc., 83, 249-257.
[Lei 2007] Lei, K.F.; Wang, Y.F.; Zhu, X.Q.; Lu, P.C.; Sun, B.S.; Jia, H.L.; Ren, N.; Ye, Q.H.; Sun, H.C.; Wang, L.; Tang, Z.Y.; Qin, L.X. Identification of MSRA gene on chromosome 8p as a candidate metastasis suppressor for human hepatitis B virus-positive hepatocellular carcinoma (2007), BMC Cancer, 7, 172.
[You 2008] You, C.; Sekowska, A.; Francetic, O.; Martin-Verstraete, I.; Wang, Y.; Danchin, A. Spx mediates oxidative stress regulation of the methionine sulfoxide reductases operon in Bacillus subtilis (2008), BMC Microbiol., 8, 128.
[Picot 2007] Picot, C.R.; Moreau, M.; Juan, M.; Noblesse, E.; Nizard, C.; Petropoulos, I.; Friguet, B. Impairment of methionine sulfoxide reductase during UV irradiation and photoaging (2007), Exp. Gerontol., 42, 859-863.
[Liu 2008] Liu, F.; Hindupur, J.; Nguyen, J.L.; Ruf, K.J.; Zhu, J.; Schieler, J.L.; Bonham, C.C.; Wood, K.V.; Davisson, V.J.; Rochet, J.C. Methionine sulfoxide reductase A protects dopaminergic cells from Parkinsons disease-related insults (2008), Free Radic. Biol. Med., 45, 242-255.
[Fukushima 2007] Fukushima, E.; Shinka, Y.; Fukui, T.; Atomi, H.; Imanaka, T. Methionine sulfoxide reductase from the hyperthermophilic archaeon Thermococcus kodakaraensis, an enzyme designed to function at suboptimal growth temperatures (2007), J. Bacteriol., 189, 7134-7144.
[Gand 2007] Gand, A.; Antoine, M.; Boschi-Muller, S.; Branlant, G. Characterization of the amino acids involved in substrate specificity of methionine sulfoxide reductase A (2007), J. Biol. Chem., 282, 20484-20491.
[Schallreuter 2008] Schallreuter, K.U.; Ruebsam, K.; Gibbons, N.C.; Maitland, D.J.; Chavan, B.; Zothner, C.; Rokos, H.; Wood, J.M. Methionine sulfoxide reductases A and B are deactivated by hydrogen peroxide (H2O2) in the epidermis of patients with vitiligo (2008), J. Invest. Dermatol., 128, 808-815.
[Atack 2008] Atack, J.M.; Kelly, D.J. Contribution of the stereospecific methionine sulphoxide reductases MsrA and MsrB to oxidative and nitrosative stress resistance in the food-borne pathogen Campylobacter jejuni (2008), Microbiology, 154, 2219-2230.
[Minniti 2009] Minniti, A.N.; Cataldo, R.; Trigo, C.; Vasquez, L.; Mujica, P.; Leighton, F.; Inestrosa, N.C.; Aldunate, R. Methionine sulfoxide reductase A expression is regulated by the DAF-16/FOXO pathway in Caenorhabditis elegans (2009), Aging Cell, 8, 690-705.
[Salmon 2009] Salmon, A.B.; Perez, V.I.; Bokov, A.; Jernigan, A.; Kim, G.; Zhao, H.; Levine, R.L.; Richardson, A. Lack of methionine sulfoxide reductase A in mice increases sensitivity to oxidative stress but does not diminish life span (2009), FASEB J., 23, 3601-3608.
[Soriani 2009] Soriani, F.M.; Kress, M.R.; Fagundes de Gouvea, P.; Malavazi, I.; Savoldi, M.; Gallmetzer, A.; Strauss, J.; Goldman, M.H.; Goldman, G.H. Functional characterization of the Aspergillus nidulans methionine sulfoxide reductases (msrA and msrB) (2009), Fungal Genet. Biol., 46, 410-417.
[Kim 2009] Kim, H.Y.; Zhang, Y.; Lee, B.C.; Kim, J.R.; Gladyshev, V.N. The selenoproteome of Clostridium sp. OhILAs: characterization of anaerobic bacterial selenoprotein methionine sulfoxide reductase A (2009), Proteins, 74, 1008-1017.
[Kwak 2010] Kwak, G.H.; Choi, S.H.; Kim, H.Y. Dimethyl sulfoxide elevates hydrogen peroxide-mediated cell death in Saccharomyces cerevisiae by inhibiting the antioxidant function of methionine sulfoxide reductase A (2010), BMB Rep., 43, 622-628.
[Arias 2010] Arias, D.G.; Cabeza, M.S.; Erben, E.D.; Carranza, P.G.; Lujan, H.D.; Tellez Inon, M.T.; Iglesias, A.A.; Guerrero, S.A. Functional characterization of methionine sulfoxide reductase A from Trypanosoma spp. (2010), Free Radic. Biol. Med., 50, 37-46.
[Kim 2013] Kim, J.I.; Choi, S.H.; Jung, K.J.; Lee, E.; Kim, H.Y.; Park, K.M. Protective role of methionine sulfoxide reductase A against ischemia/reperfusion injury in mouse kidney and its involvement in the regulation of trans-sulfuration pathway (2013), Antioxid. Redox Signal., 18, 2241-2250.
[Kwak 2012] Kwak, G.H.; Hwang, K.Y.; Kim, H.Y. Analyses of methionine sulfoxide reductase activities towards free and peptidyl methionine sulfoxides (2012), Arch. Biochem. Biophys., 527, 1-5.
[Dokainish 2013] Dokainish, H.M.; Gauld, J.W. A molecular dynamics and quantum mechanics/molecular mechanics study of the catalytic reductase mechanism of methionine sulfoxide reductase A: formation and reduction of a sulfenic acid (2013), Biochemistry, 52, 1814-1827.
[Couturier 2012] Couturier, J.; Vignols, F.; Jacquot, J.P.; Rouhier, N. Glutathione- and glutaredoxin-dependent reduction of methionine sulfoxide reductase A (2012), FEBS Lett., 586, 3894-3899.
[Lim 2013] Lim, J.C.; Kim, G.; Levine, R.L. Stereospecific oxidation of calmodulin by methionine sulfoxide reductase A (2013), Free Radic. Biol. Med., 61C, 257-264.
[Lim 2012] Lim, J.C.; Gruschus, J.M.; Ghesquiere, B.; Kim, G.; Piszczek, G.; Tjandra, N.; Levine, R.L. Characterization and solution structure of mouse myristoylated methionine sulfoxide reductase A (2012), J. Biol. Chem., 287, 25589-25595.
[Jia 2011] Jia, P.; Zhang, C.; Jia, Y.; Webster, K.A.; Huang, X.; Kochegarov, A.A.; Lemanski, S.L.; Lemanski, L.F. Identification of a truncated form of methionine sulfoxide reductase A expressed in mouse embryonic stem cells (2011), J. Biomed. Sci., 18, 46.
[Lim 2011] Lim, J.C.; You, Z.; Kim, G.; Levine, R.L. Methionine sulfoxide reductase A is a stereospecific methionine oxidase (2011), Proc. Natl. Acad. Sci. USA, 108, 10472-10477.
[Dai 2012] Dai, C.; Han, W.; Wang, M.H. Two highly homologous methionine sulfoxide reductase A from tomato (Solanum lycopersicum), exhibit distinct catalytic properties (2012), Protein J., 31, 285-292.
[Liu 2013] Liu, L.; Wang, M.H. Expression and biological properties of a novel methionine sulfoxide reductase A in tobacco (Nicotiana tabacum) (2013), Protein J., 32, 266-274.
[Guan 2017] Guan, X.L.; Wu, P.F.; Wang, S.; Zhang, J.J.; Shen, Z.C.; Luo, H.; Chen, H.; Long, L.H.; Chen, J.G.; Wang, F. Dimethyl sulfide protects against oxidative stress and extends lifespan via a methionine sulfoxide reductase A-dependent catalytic mechanism (2017), Aging Cell, 16, 226-236 .
[Moskovitz 2016] Moskovitz, J.; Du, F.; Bowman, C.F.; Yan, S.S. Methionine sulfoxide reductase A affects beta-amyloid solubility and mitochondrial function in a mouse model of Alzheimer's disease (2016), Am. J. Physiol. Endocrinol. Metab., 310, E388-E393 .
[Si 2015] Si, M.; Zhang, L.; Chaudhry, M.T.; Ding, W.; Xu, Y.; Chen, C.; Akbar, A.; Shen, X.; Liu, S.J. Corynebacterium glutamicum methionine sulfoxide reductase A uses both mycoredoxin and thioredoxin for regeneration and oxidative stress resistance (2015), Appl. Environ. Microbiol., 81, 2781-2796 .
[Lee 2014] Lee, E.H.; Kwak, G.H.; Kim, M.J.; Kim, H.Y.; Hwang, K.Y. Structural analysis of 1-Cys type selenoprotein methionine sulfoxide reductase A (2014), Arch. Biochem. Biophys., 545, 1-8 .
[Kriznik 2014] Kriznik, A.; Boschi-Muller, S.; Branlant, G. Kinetic evidence that methionine sulfoxide reductase A can reveal its oxidase activity in the presence of thioredoxin (2014), Arch. Biochem. Biophys., 548, 54-59 .
[Kim 2015] Kim, M.J.; Jeong, J.; Jeong, J.; Hwang, K.Y.; Lee, K.J.; Kim, H.Y. Mechanism of 1-Cys type methionine sulfoxide reductase A regeneration by glutaredoxin (2015), Biochem. Biophys. Res. Commun., 457, 567-571 .
[Han 2016] Han, A.R.; Kim, M.J.; Kwak, G.H.; Son, J.; Hwang, K.Y.; Kim, H.Y. Essential role of the linker region in the higher catalytic efficiency of a bifunctional MsrA-MsrB fusion protein (2016), Biochemistry, 55, 5117-5127 .
[Enache 2013] Enache, T.; Oliveira-Brett, A. Peptide methionine sulfoxide reductase A (MsrA) Direct electrochemical oxidation on carbon electrodes (2013), Bioelectrochemistry, 89, 11-18 .
[Zhu 2016] Zhu, Q.; El-Mergawy, R.G.; Zhou, Y.; Chen, C.; Heinemann, S.H.; Schoenherr, R.; Robaa, D.; Sippl, W.; Scriba, G.K. Stereospecific capillary electrophoresis assays using pentapeptide substrates for the study of Aspergillus nidulans methionine sulfoxide reductase A and mutant enzymes (2016), Electrophoresis, 37, 2083-2090 .
[Saha 2017] Saha, S.; Hashino, M.; Suzuki, J.; Uda, A.; Watanabe, K.; Shimizu, T.; Watarai, M. Contribution of methionine sulfoxide reductase B (MsrB) to Francisella tularensis infection in mice (2017), FEMS Microbiol. Lett., 364, fnw260.
[Dun 2013] Dun, Y.; Vargas, J.; Brot, N.; Finnemann, S.C. Independent roles of methionine sulfoxide reductase A in mitochondrial ATP synthesis and as antioxidant in retinal pigment epithelial cells (2013), Free Radic. Biol. Med., 65, 1340-1351 .
[Trivedi 2015] Trivedi, R.N.; Agarwal, P.; Kumawat, M.; Pesingi, P.K.; Gupta, V.K.; Goswami, T.K.; Mahawar, M. Methionine sulfoxide reductase A (MsrA) contributes to Salmonella Typhimurium survival against oxidative attack of neutrophils (2015), Immunobiology, 220, 1322-1327 .
[Benoit 2013] Benoit, S.L.; Bayyareddy, K.; Mahawar, M.; Sharp, J.S.; Maier, R.J. Alkyl hydroperoxide reductase repair by Helicobacter pylori methionine sulfoxide reductase (2013), J. Bacteriol., 195, 5396-5401 .
[Lee 2015] Lee, E.H.; Lee, K.; Kwak, G.H.; Park, Y.S.; Lee, K.J.; Hwang, K.Y.; Kim, H.Y. Evidence for the dimerization-mediated catalysis of methionine sulfoxide reductase A from Clostridium oremlandii (2015), PLoS ONE, 10, e0131523 .
[Sansom 2013] Sansom, F.M.; Tang, L.; Ralton, J.E.; Saunders, E.C.; Naderer, T.; McConville, M.J. Leishmania major methionine sulfoxide reductase A is required for resistance to oxidative stress and efficient replication in macrophages (2013), PLoS ONE, 8, e56064 .
[Sarkhel 2017] Sarkhel, R.; Rajan, P.; Gupta, A.K.; Kumawat, M.; Agarwal, P.; Shome, A.; Puii, L.; Mahawar, M. Methionine sulfoxide reductase A of Salmonella Typhimurium interacts with several proteins and abets in its colonization in the chicken (2017), Biochim. Biophys. Acta Gen. Subj., 1861, 3238-3245 .
[Peng 2018] Peng, L.; Wen, Y.; Chen, Y.; Yuan, Z.; Zhou, Y.; Cheng, X.; Chen, Y.; Yang, J. Biocatalytic preparation of chiral sulfoxides through asymmetric reductive resolution by methionine sulfoxide reductase A (2018), ChemCatChem, 10, 3284-3290 .
[Liu 2017] Liu, Y.; Chong, L.; Li, X.; Tang, P.; Liu, P.; Hou, C.; Zhang, X.; Li, R. Astragaloside IV rescues MPP+-induced mitochondrial dysfunction through upregulation of methionine sulfoxide reductase A (2017), Exp. Ther. Med., 14, 2650-2656 .
[Das 2020] Das, K.; Garnica, O.; Flores, J.; Dhandayuthapani, S. Methionine sulfoxide reductase A (MsrA) modulates cells and protects against Mycoplasma genitalium induced cytotoxicity (2020), Free Radic. Biol. Med., 152, 323-335 .
[Hage 2021] Hage, H.; Rosso, M.N.; Tarrago, L. Distribution of methionine sulfoxide reductases in fungi and conservation of the free-methionine-R-sulfoxide reductase in multicellular eukaryotes (2021), Free Radic. Biol. Med., 169, 187-215 .
[Yang 2017] Yang, J.; Yuan, Z.; Zhou, Y.; Zhao, J.; Yang, M.; Cheng, X.; Ou, G.; Chen, Y. Asymmetric reductive resolution of racemic sulfoxides by recombinant methionine sulfoxide reductase from a Pseudomonas monteilii strain (2017), J. Mol. Catal. B, 133, S588-S592 .
[Fu 2017] Fu, X.; Adams, Z.; Liu, R.; Hepowit, N.L.; Wu, Y.; Bowmann, C.F.; Moskovitz, J.; Maupin-Furlow, J.A. Methionine sulfoxide reductase A (MsrA) and its function in ubiquitin-like protein modification in archaea (2017), mBio, 8, e01169-17 .
[Yang 2019] Yang, J.; Wen, Y.; Peng, L.; Chen, Y.; Cheng, X.; Chen, Y. Identification of MsrA homologues for the preparation of (R)-sulfoxides at high substrate concentrations (2019), Org. Biomol. Chem., 17, 3381-3388 .